Reaction: a ribonucleoside 3',5'-bisphosphate + H2O = Nucleoside 5'-phosphate + phosphate
Not balanced or not checked.
Compounds:
- a ribonucleoside 3',5'-bisphosphate (MNXM728969; chebi:83402), C5H7O10P2*, charge -4, SMILES [*][C@@H]1O[C@H](COP(=O)([O-])[O-])[C@@H](OP(=O)([O-])[O-])[C@H]1O
- H2O (WATER; mnx:WATER), H2O, charge 0, SMILES [H]O[H]
- Nucleoside 5'-phosphate (MNXM737910; keggC:C01117), C5H10O7P*, charge 0, SMILES [*][C@@H]1O[C@H](COP(=O)(O)O)[C@@H](O)[C@H]1O
- phosphate (MNXM9; chebi:43474), HO4P, charge -2, SMILES [H]OP(=O)([O-])[O-]

The same reaction in each source database:
- KEGG: Nucleoside 3',5'-bisphosphate + H2O <=> Nucleoside 5'-phosphate + Orthophosphate

Names: nucleoside-3',5'-bisphosphate 3'-phosphohydrolase; 3',5'-nucleoside bisphosphate phosphatase
EC numbers: 3.1.3.97 (3',5'-nucleoside bisphosphate phosphatase)
Source identifiers: KEGG R11188
MetaNetX MNXR114486
